A KEGG ortholog group

[Functional classification]
- KEGG Orthology (KO) > Brite Hierarchies > Protein families: genetic information processing > Transcription factors
- Transcription factors > Eukaryotic type > beta-Scaffold factors with minor groove contacts > MADS-box regulators of differentiation, Yeast regulators

Name of this ortholog: arginine metabolism regulation protein I
KEGG ortholog K19808
Symbol: ARG80, ARGR1

[Genes in model organisms]
- Saccharomyces cerevisiae (budding yeast): ARG80

[Cross-references]
- COG: COG5068

[References]
- El Bakkoury M et al. Recruitment of the yeast MADS-box proteins, ArgRI and Mcm1 by the pleiotropic factor ArgRIII is required for their stability. Mol Microbiol 35:15-31 (2000) doi:10.1046/j.1365-2958.2000.01665.x
